Ortholog: ER degradation enhancer, mannosidase alpha-like 3
KEGG ortholog K10086
Symbol: EDEM3

Pathways
- Protein processing in endoplasmic reticulum (map04141)

Diseases
- Congenital disorders of glycosylation type II (H00119)

Functional classification
- KEGG Orthology (KO) > Brite Hierarchies > Protein families: signaling and cellular processes > Lectins
- Lectins > M-type lectins

Genes in model organisms
- Homo sapiens (human): EDEM3
- Mus musculus (house mouse): Edem3
- Drosophila melanogaster (fruit fly): Edem2
- Caenorhabditis elegans (nematode): ZC506.1
- Rattus norvegicus (rat): Edem3
- Danio rerio (zebrafish): edem3, si:ch211-282j22.3

References
- Hirao K et al. EDEM3, a soluble EDEM homolog, enhances glycoprotein endoplasmic reticulum-associated degradation and mannose trimming. J Biol Chem 281:9650-8 (2006) PMID:16431915
